Type: protein
Organism: Homo sapiens

Curated causal relations that act on it:
1. CSNK2A1 (Casein kinase II subunit alpha) up-regulates the activity of [this protein] by phosphorylation at Thr210 (TSSSSDEtDVEGKPS).
  Evidence (PMID 25064736; Homo sapiens, HeLa cell): Phosphorylated Thr 210 in Treacle is the major interaction site for NBS1 A purified GST fragment of this region was efficiently phosphorylated by CK2 in vitro (Supplementary Fig. 4; T-2) and this fragment pulled down the MRN complex from Hela nuclear extracts only when previously phosphorylated by CK2

Regulated entity: TCOF1
Identifier: Q13428
Protein name: Treacle protein